EC 2.3.1.33: histidine N-acetyltransferase (BRENDA)
Reaction: acetyl-CoA + L-histidine = CoA + N-acetyl-L-histidine
Class: Transferases > Acyltransferases > Transferring groups other than aminoacyl groups
Synonyms: acetylhistidine synthetase, acetyltransferase, histidine, HISAT, histidine acetyltransferase, N-acetyltransferase 16

Baslow, M.H. N-Acetyl-L-histidine synthetase activity from the brain of the killifish (1966), Brain Res., 3, 210-213.
Organisms: Fundulus heteroclitus
Protein: killifish
Natural substrates and products: acetyl-CoA + L-histidine -> CoA + N-acetyl-L-histidine
Substrates and products: acetyl-CoA + L-histidine -> CoA + N-acetyl-L-histidine (with D-histidine 12-20% of the activity with L-histidine)
Activators (+): acetyl-CoA (15fold stimulation); Acetylcholine (2.5fold stimulation); ATP (2.6fold stimulation); glycine (1.9fold stimulation); Sodium acetate (3.1fold stimulation)
Source tissue: brain
pH optimum: 7.7
pH range: 7-7.7 (pH 7.0: 63% of activity maximum, pH 7.7: activity maximum)
Temperature optimum: 25 °C (assay at)
Purification: partial

Yamada, S.; Tanaka, Y.; Furuichi, M. Partial purification and characterization of histidine acetyltransferase in brain of Nile tilapia (Oreochromis niloticus) (1995), Biochim. Biophys. Acta, 1245, 239-247.
Organisms: Oreochromis niloticus
Protein: Nile tilapia
Natural substrates and products: acetyl-CoA + L-histidine -> CoA + N-acetyl-L-histidine
Substrates and products: acetyl-CoA + 1-methyl-L-histidine -> CoA + 1-methyl-N-acetyl-L-histidine (23% activity compared to that with L-histidine); acetyl-CoA + 3-methyl-L-histidine -> CoA + 3-methyl-N-acetyl-L-histidine (71% activity compared to that with L-histidine); acetyl-CoA + L-histidine -> CoA + N-acetyl-L-histidine (strictly specific for the substrates)
Metals and ions: Fe2+ (stimulates); no divalent metal ions required
Inhibitors (-): 2-mercaptoethanol (slightly inhibitory); Co2+; coenzyme A; Cu2+ (complete inhibition); dithiothreitol; Hg2+ (strong inhibition); hydroxylamine (slightly inhibitory); no inhibition by EDTA, Cd2+, Mg2+, Mn2+, Sr2+, Ca2+, Pb2+; N-ethylmaleimide; N-ethylmorpholine-HCl buffer (slightly inhibitory); Ni2+ (strong inhibition); o-phenanthroline (slightly inhibitory); p-chloromercuribenzoate (strong inhibition); Tris-HCl buffer (slightly inhibitory); Zn2+
KM: 0.027 mM for acetylcoenzyme A; 0.45 mM for L-histidine
Specific activity: tissue distribution; 4.3 µmol/min/mg (partially purified enzyme)
Source tissue: brain; lens
Subunits: monomer (1 * 38500, SDS-PAGE)
Molecular weight: 38500 Da (1 * 38500, SDS-PAGE); 39000 Da (gel filtration)
pH optimum: 7-9.5 (broad optimum, assay at pH 7.8)
Temperature optimum: 37 °C
Temperature range: 37-50 °C (37°C: optimum, 50°C: less than 10% activity)
Purification: partial
Names used: HISAT

Yamada, S.; Tanaka, Y.; Sameshima, M.; Furuichi, M. Effects of starvation and feeding on tissue Na-acetylhistidine levels in Nile tilapia Oreochromis niloticus (1994), Comp. Biochem. Physiol. A, 109A, 277-283.
Organisms: Oreochromis niloticus
Protein: Nile tilapia
Natural substrates and products: acetyl-CoA + L-histidine -> CoA + N-acetyl-L-histidine
Specific activity: enzyme activity during peroids of starvation and feeding in brain and lens
Source tissue: brain (the amount of enzyme activity is related to starvation and feeding of the fish); lens (the amount of enzyme activity is related to starvation and feeding of the fish); skeletal muscle (the amount of enzyme activity is related to starvation and feeding of the fish)

Yamada, S.; Arikawa, S. An ectotherm homologue of human predicted gene NAT16 encodes histidine N-acetyltransferase responsible for Nalpha-acetylhistidine synthesis (2014), Biochim. Biophys. Acta, 1840, 434-442.
Organisms: Homo sapiens, Oreochromis niloticus, Scomber australasicus
Protein: NAT16 (Q8N8M0) (gene Nat16) [Homo sapiens]; hisat (I3J7Q8) (gene hisat, two HISAT splice variant-1 and -2) [Oreochromis niloticus]; hisat (U3U715) (gene hisat, two HISAT splice variant-1 and -2) [Scomber australasicus]
Natural substrates and products: acetyl-CoA + L-histidine -> CoA + N-acetyl-L-histidine [Scomber australasicus, Homo sapiens, Oreochromis niloticus]
Substrates and products: the recombinant human NAT16 protein has only trace enzyme activity for N-acetyl-L-histidine synthesis [Homo sapiens]
Cofactors: acetyl-CoA [Scomber australasicus, Homo sapiens, Oreochromis niloticus]
Specific activity: 1692 µmol/min/mg (purified native enzyme, pH 7.8, 37°C) [Scomber australasicus]
Function: partial amino acid sequences determination and analysis using mass spectrometry and Edman degradation [Scomber australasicus, Homo sapiens]
Source tissue: brain [Scomber australasicus, Homo sapiens]; lens [Scomber australasicus]; the HISAT gene is expressed as two splice variants containing an identical ORF but differing lengths of 5'-UTR. Both variants are expressed exclusively in the fish brain and lens [Scomber australasicus]
Molecular weight: 39000 Da (gel filtration) [Scomber australasicus]
pH optimum: 7.8 (assay at) [Scomber australasicus, Homo sapiens, Oreochromis niloticus]
Temperature optimum: 37 °C (assay at) [Scomber australasicus, Homo sapiens, Oreochromis niloticus]
Thermal stability: 37 °C (the purified enzyme HISAT is an unstable enzyme that is rapidly and irreversibly inactivated during preincubation at 37 °C in the absence of acetyl-CoA) [Scomber australasicus]
Stability: HISAT is an unstable enzyme that is rapidly and irreversibly inactivated during preincubation at 37 °C in the absence of acetyl-CoA [Scomber australasicus]
Cloning: gene hisat, DNA and amino acid sequence determination and analysis [Oreochromis niloticus]; gene hisat, DNA and amino acid sequence determination and analysis, the HISAT gene is expressed as two splice variants containing an identical ORF but differing lengths of 5'-UTR. Both variants are expressed exclusively in the fish brain and lens, recombinant expression in a cell-free translation system, and recombinant expression of the two HISAT splice variant-1 and -2 in Oreochromis niloticus [Scomber australasicus]; gene Nat16, DNA and amino acid sequence determination and analysis, recombinant expression in a cell-free translation system [Homo sapiens]
Purification: native enzyme 4453fold from brain by ammonium sulfate fractionation, dye-ligand affinity chromatography, gel filtration, and anion exchange chromatography followed by ultrafiltration [Scomber australasicus]
Names used: HISAT [Scomber australasicus, Homo sapiens, Oreochromis niloticus]; N-acetyltransferase 16 [Homo sapiens, Oreochromis niloticus]